UNC 0638
Bos taurus, Comparative Toxicogenomics Database, MeSH C561310

Interactions in context:
- UNC 0638 promotes the reaction [Poly I-C results in increased expression of EIF2AK2 mRNA] (PMID 26418342)
- [UNC 0638 co-treated with Poly I-C] results in increased activity of IFNB1 protein (PMID 26418342)
- UNC 0638 promotes the reaction [Poly I-C results in increased expression of IFNB1 mRNA] (PMID 26418342)
- UNC 0638 promotes the reaction [Poly I-C results in increased secretion of IFNB1 protein] (PMID 26418342)
- UNC 0638 promotes the reaction [Poly I-C results in increased expression of ISG15 mRNA] (PMID 26418342)
- UNC 0638 promotes the reaction [Poly I-C results in increased expression of MX1 mRNA] (PMID 26418342)
- UNC 0638 promotes the reaction [Poly I-C results in increased expression of OAS1 mRNA] (PMID 26418342)
- UNC 0638 promotes the reaction [Poly I-C results in increased expression of RIGI mRNA] (PMID 26418342)

Effects on cell and tissue processes:
- UNC 0638 results in decreased histone H3-K9 dimethylation, in Fetus, Fibroblasts, Cells, Cultured (PMID 26418342)
